Triglycerides (part 2 of 2)
Homo sapiens, Comparative Toxicogenomics Database, MeSH D014280

- [bisphenol A affects triglyceride metabolic process] which results in increased abundance of Triglycerides, in Liver, Cell Line, Transformed (PMID 36670177)
- [brexpiprazole affects triglyceride metabolic process] which results in decreased abundance of Triglycerides, in HCT116 Cells (PMID 37347510)
- [brexpiprazole affects triglyceride metabolic process] which results in decreased abundance of Triglycerides, in Colon, Cell Line, Tumor (PMID 37347510)
- [Cadmium Chloride affects triglyceride metabolic process] which results in increased abundance of Triglycerides, in Fetus, Hepatocytes, Cell Line (PMID 35183672)
- [[Cadmium Chloride results in increased abundance of Cadmium] which affects triglyceride metabolic process] which results in increased abundance of and results in increased secretion of Triglycerides, in Hep G2 Cells (PMID 34516972)
- cassiaside C inhibits the reaction [[osteum affects triglyceride metabolic process] which results in increased abundance of Triglycerides], in Hep G2 Cells (PMID 33596472)
- [CD 3254 affects triglyceride metabolic process] which results in increased abundance of Triglycerides, in Hepatocytes, Cell Line (PMID 32123961)
- [[CD 3254 co-treated with GW 3965] affects triglyceride metabolic process] which results in increased abundance of Triglycerides, in Hepatocytes, Cell Line (PMID 32123961)
- [[CD 3254 co-treated with paxilline] affects triglyceride metabolic process] which results in increased abundance of Triglycerides, in Hepatocytes, Cell Line (PMID 32123961)
- CD 3254 promotes the reaction [[T0901317 affects triglyceride metabolic process] which results in increased abundance of Triglycerides], in Hepatocytes, Cell Line (PMID 32123961)
- CDN1163 inhibits the reaction [[[Cadmium Chloride results in increased abundance of Cadmium] which affects triglyceride metabolic process] which results in increased abundance of and results in increased secretion of Triglycerides], in Hep G2 Cells (PMID 34516972)
- [Chloroquine affects triglyceride metabolic process] which results in increased abundance of Triglycerides, in Hep G2 Cells (PMID 34516972)
- [[Chloroquine co-treated with 1,3-dichloro-2-propanol] affects triglyceride metabolic process] which results in increased abundance of Triglycerides, in Hep G2 Cells (PMID 33581215)
- Chloroquine promotes the reaction [[[Cadmium Chloride results in increased abundance of Cadmium] which affects triglyceride metabolic process] which results in increased secretion of Triglycerides], in Hep G2 Cells (PMID 34516972)
- Cholecalciferol inhibits the reaction [Tamoxifen promotes the reaction [[Oleic Acid affects triglyceride metabolic process] which results in increased abundance of Triglycerides]], in Hep G2 Cells (PMID 38191086)
- [clothianidin affects triglyceride metabolic process] which results in increased abundance of Triglycerides, in Hepatocytes, Cell Line, Transformed (PMID 34778935)
- coclaurine inhibits the reaction [[osteum affects triglyceride metabolic process] which results in increased abundance of Triglycerides], in Hep G2 Cells (PMID 33596472)
- [cryptotanshinone affects triglyceride metabolic process] which results in increased abundance of Triglycerides, in Hepatic Stellate Cells, Cell Line (PMID 38936533)
- cyhalothrin promotes the reaction [[Oleic Acid affects triglyceride metabolic process] which results in increased abundance of Triglycerides], in Hepatocytes, Cell Line (PMID 36529352)
- [cyproconazole affects triglyceride metabolic process] which results in increased abundance of Triglycerides, in Hepatocytes, Cell Line (PMID 32123961)
- [cyproconazole affects triglyceride metabolic process] which results in increased abundance of Triglycerides, in Liver, Cell Line, Tumor (PMID 32810590, 34273450)
- decabromobiphenyl ether promotes the reaction [[[osteum co-treated with Palmitic Acid] affects triglyceride metabolic process] which results in increased abundance of Triglycerides], in Hep G2 Cells (PMID 34757160)
- [difenoconazole affects triglyceride metabolic process] which results in increased abundance of Triglycerides, in Liver, Cell Line, Tumor (PMID 32810590)
- [difenoconazole affects triglyceride metabolic process] which results in increased abundance of Triglycerides, in Liver, Cell Line (PMID 33575850)
- [dimethomorph affects triglyceride metabolic process] which results in increased abundance of Triglycerides, in Liver, Cell Line, Tumor (PMID 32810590)
- Diosgenin inhibits the reaction [MTOR protein promotes the reaction [[[Oleic Acid co-treated with Palmitic Acid] affects triglyceride metabolic process] which results in increased abundance of Triglycerides]], in Hep G2 Cells (PMID 39536891)
- Diosgenin inhibits the reaction [[[Oleic Acid co-treated with Palmitic Acid] affects triglyceride metabolic process] which results in increased abundance of Triglycerides], in Hep G2 Cells (PMID 39536891)
- Ditiocarb inhibits the reaction [YY1 protein inhibits the reaction [jujuboside A inhibits the reaction [[[Fatty Acids, Nonesterified co-treated with Glucose] affects triglyceride metabolic process] which results in increased abundance of Triglycerides]]], in Hep G2 Cells (PMID 39059604)
- dorsomorphin inhibits the reaction [Agmatine inhibits the reaction [[Palmitic Acid affects triglyceride metabolic process] which results in increased abundance of Triglycerides]], in Microvessels, Endothelial Cells, Cell Line (PMID 35747990)
- dorsomorphin inhibits the reaction [nuciferine inhibits the reaction [[Palmitic Acid affects triglyceride metabolic process] which results in increased abundance of Triglycerides]], in Hep G2 Cells (PMID 35565866)
- [enilconazole affects triglyceride metabolic process] which results in increased abundance of Triglycerides, in Liver, Cell Line, Tumor (PMID 32810590, 34273450)
- [epoxiconazole affects triglyceride metabolic process] which results in increased abundance of Triglycerides, in Liver, Cell Line, Tumor (PMID 32810590)
- Escin inhibits the reaction [[[Palmitic Acid co-treated with Oleic Acid] affects triglyceride metabolic process] which results in increased abundance of Triglycerides], in Hep G2 Cells (PMID 36905866)
- Estradiol inhibits the reaction [[Oleic Acid affects triglyceride metabolic process] which results in increased abundance of Triglycerides], in Hep G2 Cells (PMID 31730885, 38191086)
- Estradiol inhibits the reaction [[T0901317 affects triglyceride metabolic process] which results in increased abundance of Triglycerides], in Hep G2 Cells (PMID 38191086)
- [Ethanol affects triglyceride metabolic process] which results in increased abundance of Triglycerides, in Hepatocytes, Cell Line, Transformed (PMID 34474091)
- [FABP4 protein affects triglyceride metabolic process] which results in increased abundance of Triglycerides, in Hep G2 Cells, Intracellular Space (PMID 33901630)
- [[Fatty Acids, Nonesterified co-treated with Glucose] affects triglyceride metabolic process] which results in increased abundance of Triglycerides, in Hep G2 Cells (PMID 39059604)
- [fenpyroximate affects triglyceride metabolic process] which results in increased abundance of Triglycerides, in Liver, Cell Line, Tumor (PMID 32810590)
- ferrostatin-1 inhibits the reaction [[Valproic Acid affects triglyceride metabolic process] which results in increased abundance of Triglycerides], in Hep G2 Cells (PMID 39147356)
- [fipronil affects triglyceride metabolic process] which results in increased abundance of Triglycerides, in Liver, Cell Line, Tumor (PMID 32810590)
- [fipronil affects triglyceride metabolic process] which results in increased abundance of Triglycerides, in Hep G2 Cells (PMID 38050659)
- flavangenol inhibits the reaction [[Palmitic Acid results in increased triglyceride metabolic process] which results in increased abundance of Triglycerides], in Liver, Hep G2 Cells (PMID 22227333)
- fludioxonil promotes the reaction [[difenoconazole affects triglyceride metabolic process] which results in increased abundance of Triglycerides], in Liver, Cell Line (PMID 33575850)
- fludioxonil promotes the reaction [[propiconazole affects triglyceride metabolic process] which results in increased abundance of Triglycerides], in Liver, Cell Line (PMID 33575850)
- [flusilazole affects triglyceride metabolic process] which results in increased abundance of Triglycerides, in Liver, Cell Line, Tumor (PMID 32810590, 34273450)
- [fluxapyroxad affects triglyceride metabolic process] which results in increased abundance of Triglycerides, in Liver, Cell Line, Tumor (PMID 32810590)
- [[GH1 protein co-treated with T0901317] affects triglyceride metabolic process] which results in increased abundance of Triglycerides, in Plasma (PMID 39979474)
- ginkgolide B inhibits the reaction [[[Palmitic Acid co-treated with Oleic Acid] affects triglyceride metabolic process] which results in increased abundance of Triglycerides], in Hep G2 Cells (PMID 32976958)
- [Glucose affects triglyceride metabolic process] which results in increased abundance of Triglycerides, in Podocytes, Cells, Cultured (PMID 33957017)
- [[Glucose co-treated with Palmitic Acid] affects triglyceride metabolic process] which results in increased abundance of Triglycerides, in Kidney Tubules, Proximal, Cell Line, Transformed (PMID 39265716)
- [GW 3965 affects triglyceride metabolic process] which results in increased abundance of Triglycerides, in Hepatocytes, Cell Line (PMID 32123961)
- GW 3965 promotes the reaction [[Bexarotene affects triglyceride metabolic process] which results in increased abundance of Triglycerides], in Hepatocytes, Cell Line (PMID 32123961)
- [gypenoside affects triglyceride metabolic process] which results in decreased abundance of Triglycerides, in Hepatocytes, Cell Line, Transformed (PMID 37604220)
- [gypenoside results in decreased triglyceride metabolic process] which results in decreased abundance of Triglycerides, in Liver, Cell Line, Tumor (PMID 37604220)
- higenamine inhibits the reaction [[osteum affects triglyceride metabolic process] which results in increased abundance of Triglycerides], in Hep G2 Cells (PMID 33596472)
- hyperoside inhibits the reaction [[osteum affects triglyceride metabolic process] which results in increased abundance of Triglycerides], in Hep G2 Cells (PMID 33596472)
- [[Industrial Waste results in increased abundance of Lead] which affects triglyceride metabolic process] which results in decreased abundance of Triglycerides, in Blood (PMID 39461408)
- [INS protein results in increased triglyceride metabolic process] which results in increased abundance of Triglycerides, in Hep G2 Cells (PMID 36764371)
- intybin inhibits the reaction [[[[Palmitic Acid co-treated with Oleic Acid] results in increased abundance of Fatty Acids, Nonesterified] which affects triglyceride metabolic process] which results in increased abundance of Triglycerides], in Hep G2 Cells (PMID 36055749)
- [iprodione affects triglyceride metabolic process] which results in increased abundance of Triglycerides, in Liver, Cell Line, Tumor (PMID 32810590)
- isoquercitrin inhibits the reaction [[osteum affects triglyceride metabolic process] which results in increased abundance of Triglycerides], in Hep G2 Cells (PMID 33596472)
- isosilybin inhibits the reaction [[[Oleic Acid co-treated with Palmitic Acid] affects triglyceride metabolic process] which results in increased abundance of Triglycerides], in Hep G2 Cells (PMID 36347319)
- isosilybin inhibits the reaction [[T0901317 affects triglyceride metabolic process] which results in increased abundance of Triglycerides], in Hep G2 Cells (PMID 36347319)
- Jiangzhining extract inhibits the reaction [[osteum affects triglyceride metabolic process] which results in increased abundance of Triglycerides], in Hep G2 Cells (PMID 33596472)
- jujuboside A inhibits the reaction [[[Fatty Acids, Nonesterified co-treated with Glucose] affects triglyceride metabolic process] which results in increased abundance of Triglycerides], in Hep G2 Cells (PMID 39059604)
- lactucin inhibits the reaction [[[[Palmitic Acid co-treated with Oleic Acid] results in increased abundance of Fatty Acids, Nonesterified] which affects triglyceride metabolic process] which results in increased abundance of Triglycerides], in Hep G2 Cells (PMID 36055749)
- [metalaxyl affects triglyceride metabolic process] which results in increased abundance of Triglycerides, in Liver, Cell Line, Tumor (PMID 32810590)
- Metformin inhibits the reaction [cyhalothrin promotes the reaction [[Oleic Acid affects triglyceride metabolic process] which results in increased abundance of Triglycerides]], in Hepatocytes, Cell Line (PMID 36529352)
- Metformin inhibits the reaction [[INS protein results in increased triglyceride metabolic process] which results in increased abundance of Triglycerides], in Hep G2 Cells (PMID 36764371)
- Metformin inhibits the reaction [[Oleic Acid affects triglyceride metabolic process] which results in increased abundance of Triglycerides], in Hep G2 Cells (PMID 36592823)
- [MIR34A mRNA affects triglyceride metabolic process] which results in increased abundance of Triglycerides, in Fetus, Hepatocytes, Cell Line (PMID 35183672)
- MIR34A mRNA promotes the reaction [[Cadmium Chloride affects triglyceride metabolic process] which results in increased abundance of Triglycerides], in Fetus, Hepatocytes, Cell Line (PMID 35183672)
- [mono-(2-ethylhexyl)phthalate affects triglyceride metabolic process] which results in increased abundance of Triglycerides, in Adipocytes (PMID 22017230)
- [mono-isobutyl phthalate affects triglyceride metabolic process] which affects the abundance of Triglycerides, in Plasma (PMID 35075242)
- MTOR protein inhibits the reaction [Diosgenin inhibits the reaction [[[Oleic Acid co-treated with Palmitic Acid] affects triglyceride metabolic process] which results in increased abundance of Triglycerides]], in Hep G2 Cells (PMID 39536891)
- MTOR protein promotes the reaction [[[Oleic Acid co-treated with Palmitic Acid] affects triglyceride metabolic process] which results in increased abundance of Triglycerides], in Hep G2 Cells (PMID 39536891)
- MTTP protein affects the reaction [[[Cadmium Chloride results in increased abundance of Cadmium] which affects triglyceride metabolic process] which results in increased abundance of and results in increased secretion of Triglycerides], in Hep G2 Cells (PMID 34516972)
- neohesperidin inhibits the reaction [[Palmitic Acid affects triglyceride metabolic process] which results in increased abundance of Triglycerides], in Hep G2 Cells (PMID 32759940)
- nornuciferine analog inhibits the reaction [[osteum affects triglyceride metabolic process] which results in increased abundance of Triglycerides], in Hep G2 Cells (PMID 33596472)
- nornuciferine inhibits the reaction [[osteum affects triglyceride metabolic process] which results in increased abundance of Triglycerides], in Hep G2 Cells (PMID 33596472)
- NR1I2 protein affects the reaction [[Tritolyl Phosphates affects triglyceride metabolic process] which results in increased abundance of Triglycerides], in Hep G2 Cells, Intracellular Space (PMID 34225124)
- NR1I2 protein affects the reaction [[Valproic Acid affects triglyceride metabolic process] which results in increased abundance of Triglycerides], in Hep G2 Cells, Intracellular Space (PMID 33901630)
- [NR1I2 protein affects triglyceride metabolic process] which results in increased abundance of Triglycerides, in Hep G2 Cells, Intracellular Space (PMID 33901630)
- nuciferine inhibits the reaction [[osteum affects triglyceride metabolic process] which results in increased abundance of Triglycerides], in Hep G2 Cells (PMID 33596472)
- nuciferine inhibits the reaction [[Palmitic Acid affects triglyceride metabolic process] which results in increased abundance of Triglycerides], in Hep G2 Cells (PMID 35565866)
- [Oleic Acid affects triglyceride metabolic process] which results in increased abundance of Triglycerides, in Hep G2 Cells (PMID 31730885, 36592823, 38191086)
- [Oleic Acid affects triglyceride metabolic process] which results in increased abundance of Triglycerides, in Hepatocytes, Cell Line, Transformed, Spheroids, Cellular (PMID 34762139)
- [Oleic Acid affects triglyceride metabolic process] which results in increased abundance of Triglycerides, in Hepatocytes, Cell Line (PMID 36529352)
- [Oleic Acid affects triglyceride metabolic process] which results in increased abundance of Triglycerides, in Hep G2 Cells, Intracellular Space (PMID 36423729)
- [[Oleic Acid co-treated with Palmitic Acid] affects triglyceride metabolic process] which results in increased abundance of Triglycerides, in Hep G2 Cells (PMID 36347319, 39536891)
- [[Oleic Acid co-treated with Palmitic Acid] affects triglyceride metabolic process] which results in increased abundance of Triglycerides, in Hepatocytes, Cells, Cultured (PMID 39423997)
- [osteum affects triglyceride metabolic process] which results in increased abundance of Triglycerides, in Hep G2 Cells (PMID 33596472)
- [[osteum co-treated with Palmitic Acid] affects triglyceride metabolic process] which results in increased abundance of Triglycerides, in Hep G2 Cells (PMID 34757160)
- [Palmitic Acid affects triglyceride metabolic process] which results in increased abundance of Triglycerides, in Microvessels, Endothelial Cells, Cell Line (PMID 35747990)
- [Palmitic Acid affects triglyceride metabolic process] which results in increased abundance of Triglycerides, in Hep G2 Cells (PMID 32759940, 35565866)
- [[Palmitic Acid co-treated with Oleic Acid] affects triglyceride metabolic process] which results in increased abundance of Triglycerides, in Hep G2 Cells (PMID 32976958)
- [[[Palmitic Acid co-treated with Oleic Acid] results in increased abundance of Fatty Acids, Nonesterified] which affects triglyceride metabolic process] which results in increased abundance of Triglycerides, in Hep G2 Cells (PMID 36055749)
- [[Palmitic Acid co-treated with Oleic Acid] results in increased triglyceride metabolic process] which results in increased abundance of Triglycerides, in Hep G2 Cells (PMID 36905866)
- [[Palmitic Acid deficiency co-treated with Oleic Acid] affects triglyceride metabolic process] which results in increased abundance of Triglycerides, in Liver, Cell Line, Tumor (PMID 38117326)
- Palmitic Acid inhibits the reaction [[Arsenic affects triglyceride metabolic process] which results in decreased abundance of Triglycerides], in Hep G2 Cells, Intracellular Space (PMID 33736254)
- [Palmitic Acid results in increased triglyceride metabolic process] which results in increased abundance of Triglycerides, in Liver, Hep G2 Cells (PMID 22227333)
- [paxilline affects triglyceride metabolic process] which results in increased abundance of Triglycerides, in Hepatocytes, Cell Line (PMID 32123961)
- paxilline promotes the reaction [[Bexarotene affects triglyceride metabolic process] which results in increased abundance of Triglycerides], in Hepatocytes, Cell Line (PMID 32123961)
- [perfluorobutanesulfonic acid affects triglyceride metabolic process] which results in increased abundance of Triglycerides, in Liver, Cell Line, Tumor (PMID 38117326)
- [perfluorobutyric acid affects triglyceride metabolic process] which results in increased abundance of Triglycerides, in Liver, Cell Line, Tumor (PMID 38117326)
- perfluorodecanoic acid promotes the reaction [[Oleic Acid affects triglyceride metabolic process] which results in increased abundance of Triglycerides], in Hep G2 Cells, Intracellular Space (PMID 36423729)
- [perfluoro-n-nonanoic acid affects triglyceride metabolic process] which results in increased abundance of Triglycerides, in Liver, Cell Line (PMID 32588087)
- [perfluorooctane sulfonic acid affects triglyceride metabolic process] which results in increased abundance of Triglycerides, in Liver, Cell Line (PMID 32588087)
- [[perfluorooctane sulfonic acid co-treated with perfluorooctanoic acid co-treated with perfluorohexanesulfonic acid] affects triglyceride metabolic process] which results in increased abundance of Triglycerides, in Liver, Cell Line, Tumor (PMID 38117326)
- [[perfluorooctane sulfonic acid co-treated with perfluorooctanoic acid co-treated with perfluoro-n-nonanoic acid co-treated with perfluorohexanesulfonic acid] affects triglyceride metabolic process] which results in increased abundance of Triglycerides, in Liver, Cell Line, Tumor (PMID 38117326)
- [perfluorooctanoic acid affects triglyceride metabolic process] which results in increased abundance of Triglycerides, in Liver, Cell Line (PMID 32588087)
- [perfluorooctanoic acid affects triglyceride metabolic process] which results in increased abundance of Triglycerides, in Liver, Cell Line, Tumor (PMID 38117326)
- PINK1 protein affects the reaction [[Oleic Acid affects triglyceride metabolic process] which results in increased abundance of Triglycerides], in Hep G2 Cells (PMID 36592823)
- [[PPARA protein affects the susceptibility to Diethylhexyl Phthalate] which affects triglyceride metabolic process] which results in increased abundance of Triglycerides, in Liver (PMID 22792086)
- [[PPARA protein affects the susceptibility to dioctyl adipate] which affects triglyceride metabolic process] which results in increased abundance of Triglycerides, in Plasma (PMID 22792086)
- PPARGC1A protein affects the reaction [[[Glucose co-treated with Palmitic Acid] affects triglyceride metabolic process] which results in increased abundance of Triglycerides], in Kidney Tubules, Proximal, Cell Line, Transformed (PMID 39265716)
- [prochloraz affects triglyceride metabolic process] which results in increased abundance of Triglycerides, in Liver, Cell Line, Tumor (PMID 32810590, 34273450)
- procyanidin B1 inhibits the reaction [[Palmitic Acid results in increased triglyceride metabolic process] which results in increased abundance of Triglycerides], in Liver, Hep G2 Cells (PMID 22227333)
- [propiconazole affects triglyceride metabolic process] which results in increased abundance of Triglycerides, in Liver, Cell Line, Tumor (PMID 32810590, 34273450)
- [propiconazole affects triglyceride metabolic process] which results in increased abundance of Triglycerides, in Liver, Cell Line (PMID 33575850)
- pterostilbene inhibits the reaction [[Ethanol affects triglyceride metabolic process] which results in increased abundance of Triglycerides], in Hepatocytes, Cell Line, Transformed (PMID 34474091)
- qidan inhibits the reaction [[Oleic Acid affects triglyceride metabolic process] which results in increased abundance of Triglycerides], in Hep G2 Cells (PMID 36592823)
- quercetin 3-O-glucuronide inhibits the reaction [[osteum affects triglyceride metabolic process] which results in increased abundance of Triglycerides], in Hep G2 Cells (PMID 33596472)
- RIPK3 protein inhibits the reaction [pterostilbene inhibits the reaction [[Ethanol affects triglyceride metabolic process] which results in increased abundance of Triglycerides]], in Hepatocytes, Cell Line, Transformed (PMID 34474091)
- rubrofusarin gentiobioside inhibits the reaction [[osteum affects triglyceride metabolic process] which results in increased abundance of Triglycerides], in Hep G2 Cells (PMID 33596472)
- Rutin inhibits the reaction [[osteum affects triglyceride metabolic process] which results in increased abundance of Triglycerides], in Hep G2 Cells (PMID 33596472)
- Simvastatin inhibits the reaction [[osteum affects triglyceride metabolic process] which results in increased abundance of Triglycerides], in Hep G2 Cells (PMID 33596472)
- Sirolimus inhibits the reaction [[1,3-dichloro-2-propanol affects triglyceride metabolic process] which results in increased abundance of Triglycerides], in Hep G2 Cells (PMID 33581215)
- SR18292 inhibits the reaction [neohesperidin inhibits the reaction [[Palmitic Acid affects triglyceride metabolic process] which results in increased abundance of Triglycerides]], in Hep G2 Cells (PMID 32759940)
- SREBF1 protein affects the reaction [[Oleic Acid affects triglyceride metabolic process] which results in increased abundance of Triglycerides], in Hep G2 Cells (PMID 38191086)
- SREBF1 protein affects the reaction [Tamoxifen promotes the reaction [[Oleic Acid affects triglyceride metabolic process] which results in increased abundance of Triglycerides]], in Hep G2 Cells (PMID 38191086)
- sulforaphane inhibits the reaction [[bisphenol A affects triglyceride metabolic process] which results in increased abundance of Triglycerides], in Liver, Cell Line, Transformed (PMID 36670177)
- [systhane affects triglyceride metabolic process] which results in increased abundance of Triglycerides, in Liver, Cell Line, Tumor (PMID 32810590)
- [T0901317 affects triglyceride metabolic process] which results in increased abundance of Triglycerides, in Hepatocytes, Cell Line (PMID 32123961)
- [T0901317 affects triglyceride metabolic process] which results in increased abundance of Triglycerides, in Hep G2 Cells (PMID 36347319, 38191086)
- T0901317 promotes the reaction [[Bexarotene affects triglyceride metabolic process] which results in increased abundance of Triglycerides], in Hepatocytes, Cell Line (PMID 32123961)
- T0901317 promotes the reaction [[CD 3254 affects triglyceride metabolic process] which results in increased abundance of Triglycerides], in Hepatocytes, Cell Line (PMID 32123961)
- Tamoxifen promotes the reaction [[Oleic Acid affects triglyceride metabolic process] which results in increased abundance of Triglycerides], in Hep G2 Cells (PMID 38191086)
- Tamoxifen promotes the reaction [[T0901317 affects triglyceride metabolic process] which results in increased abundance of Triglycerides], in Hep G2 Cells (PMID 38191086)
- [tebuconazole affects triglyceride metabolic process] which results in increased abundance of Triglycerides, in Liver, Cell Line, Tumor (PMID 32810590, 34273450)
- [tebuconazole affects triglyceride metabolic process] which results in increased abundance of Triglycerides, in Liver, Cell Line (PMID 33575850)
- tebuconazole promotes the reaction [[propiconazole affects triglyceride metabolic process] which results in increased abundance of Triglycerides], in Liver, Cell Line (PMID 33575850)
- [Thapsigargin affects triglyceride metabolic process] which results in increased abundance of and results in increased secretion of Triglycerides, in Hep G2 Cells (PMID 34516972)
- [thiacloprid affects triglyceride metabolic process] which results in increased abundance of Triglycerides, in Liver, Cell Line, Tumor (PMID 32810590)
- Triglycerides inhibits the reaction [[Valproic Acid affects triglyceride metabolic process] which results in increased abundance of Triglycerides], in Hepatocytes, Cell Line (PMID 33007364)
- [trimethyloxamine affects triglyceride metabolic process] which results in increased abundance of Triglycerides, in Hep G2 Cells (PMID 39153559)
- [Tritolyl Phosphates affects triglyceride metabolic process] which results in increased abundance of Triglycerides, in Hep G2 Cells, Intracellular Space (PMID 34225124)
- [Valproic Acid affects triglyceride metabolic process] which affects the abundance of Triglycerides, in Hepatocytes, Cell Line, Transformed (PMID 34778935)
- [Valproic Acid affects triglyceride metabolic process] which results in increased abundance of Triglycerides, in Hepatocytes, Cell Line (PMID 33007364)
- [Valproic Acid affects triglyceride metabolic process] which results in increased abundance of Triglycerides, in Hep G2 Cells, Intracellular Space (PMID 33901630)
- [Valproic Acid affects triglyceride metabolic process] which results in increased abundance of Triglycerides, in Hepatocytes, Cells, Cultured (PMID 39423997)
- [Valproic Acid affects triglyceride metabolic process] which results in increased abundance of Triglycerides, in Hep G2 Cells (PMID 39147356)
- Valproic Acid promotes the reaction [[FABP4 protein affects triglyceride metabolic process] which results in increased abundance of Triglycerides], in Hep G2 Cells, Intracellular Space (PMID 33901630)
- Valproic Acid promotes the reaction [[NR1I2 protein affects triglyceride metabolic process] which results in increased abundance of Triglycerides], in Hep G2 Cells, Intracellular Space (PMID 33901630)
- Vanillic Acid inhibits the reaction [[INS protein results in increased triglyceride metabolic process] which results in increased abundance of Triglycerides], in Hep G2 Cells (PMID 36764371)
- VDR protein affects the reaction [Cholecalciferol inhibits the reaction [Tamoxifen promotes the reaction [[Oleic Acid affects triglyceride metabolic process] which results in increased abundance of Triglycerides]]], in Hep G2 Cells (PMID 38191086)
- YY1 protein inhibits the reaction [jujuboside A inhibits the reaction [[[Fatty Acids, Nonesterified co-treated with Glucose] affects triglyceride metabolic process] which results in increased abundance of Triglycerides]], in Hep G2 Cells (PMID 39059604)
- chrysin inhibits the reaction [[Hydrogen Peroxide affects triglyceride transport] which results in decreased secretion of Triglycerides], in Hep G2 Cells (PMID 32220030)
- [Hydrogen Peroxide affects triglyceride transport] which results in decreased secretion of Triglycerides, in Hep G2 Cells (PMID 32220030)
